Drug: Etamiphylline hydrochloride
KEGG drug D07923
Also called: Solufilina (TN)

Properties
  Formula: C13H21N5O2. HCl
  Exact mass: 315.1462
  Mol weight: 315.80

Efficacy
  Antiasthmatic

Class
  Respiratory system agent
  DG01616  Xanthine derivative
  DG01609  Xanthine-type bronchodilator

Classification
  Anatomical Therapeutic Chemical (ATC) classification > R RESPIRATORY SYSTEM > R03 DRUGS FOR OBSTRUCTIVE AIRWAY DISEASES > R03D OTHER SYSTEMIC DRUGS FOR OBSTRUCTIVE AIRWAY DISEASES > R03DA Xanthines > R03DA06 Etamiphylline
  Drug groups > Respiratory system agent > DG01616  Xanthine derivative > DG01609  Xanthine-type bronchodilator > DG01063  Etamiphylline

Comment
  Xanthine derivative
  ATC code: R03DA06
  Chemical structure group: DG01063

Cross-references
  CAS: 17140-68-0
  PubChem: 51092064
  LigandBox: D07923
  NIKKAJI: J321.098G
